Ortholog: betaine-homocysteine S-methyltransferase
KEGG ortholog K00544
Symbol: BHMT
EC: 2.1.1.5

## Reactions catalysed
* Betaine + L-Homocysteine <=> N,N-Dimethylglycine + L-Methionine (R02821)

## Pathways
* Glycine, serine and threonine metabolism (map00260)
* Cysteine and methionine metabolism (map00270)
* One carbon pool by folate (map00670)
* Metabolic pathways (map01100)
* Biosynthesis of secondary metabolites (map01110)
* Folate transport and metabolism (map04981)

## Modules
* Betaine metabolism, animals, betaine => glycine (M00974)

## Functional classification
* Enzymes > 2. Transferases > 2.1  Transferring one-carbon groups > 2.1.1  Methyltransferases > 2.1.1.5  betaine---homocysteine S-methyltransferase

## Genes in model organisms
* Homo sapiens (human): BHMT
* Mus musculus (house mouse): Bhmt
* Rattus norvegicus (rat): Bhmt
* Danio rerio (zebrafish): bhmt

## Cross-references
* GO: 0047150

## References
* Garrow TA. Purification, kinetic properties, and cDNA cloning of mammalian betaine-homocysteine methyltransferase. J Biol Chem 271:22831-8 (1996) PMID:8798461
